References for The Apolipoprotein A2 (ALP-A2) Family (TC 9.B.445)
============================================================

Cao, Q., S. Yang, X. Wang, H. Sun, W. Chen, Y. Wang, J. Gao, Y. Wu, Q. Yang, X. Chen, S. Yuan, M. Xiao, M. Nedergaard, Y. Huo, and Q. Liu. (2024). Transport of β-amyloid from brain to eye causes retinal degeneration in Alzheimer''s disease. J Exp Med 221:.
Connolly, K.J., J. Margaria, E. Di Biase, O. Cooper, P.J. Hallett, and O. Isacson. (2023). Loss of Lipid Carrier ApoE Exacerbates Brain Glial and Inflammatory Responses after Lysosomal GBA1 Inhibition. Cells 12:.
Di Natale, A., M. Jarau, S.K. Russell, R.A. Horricks, B.N. Lillie, B. Dixon, and J.S. Lumsden. (2019). Rainbow trout Oncorhynchus mykiss (Walbaum) type IV ice-structuring protein LS-12 in the acute-phase response to Flavobacterium psychrophilum infection. J Fish Dis 42: 975-984.
Wang, H., H.C. Zhou, R.L. Ren, S.X. Du, Z.K. Guo, and X.H. Shen. (2022). Apolipoprotein E2 inhibits mitochondrial apoptosis in pancreatic cancer cells through ERK1/2/CREB/BCL-2 signaling. Hepatobiliary Pancreat Dis Int. [Epub: Ahead of Print]